DVU0118 regulon
Desulfovibrio vulgaris str. Miyazaki F, RegPrecise 3

Regulator family: Fis
Regulator locus tag: DvMF_1260
Regulog: DVU0118 - Desulfovibrionales
Regulator type: Transcription factor
Size: 3 genes in 1 operons
Method: comparative genomics reconstruction; positions are relative to the first gene's start codon

Regulated operons:
- DvMF_1255-DvMF_1256-DvMF_1257. Site: ATGTTCCCGAATGGGAACAT at -163 (score 6.4). Genes: DvMF_1255: membrane protein, putative; DvMF_1256: hypothetical protein; DvMF_1257: hypothetical protein.
